IKBIP: innate immunity interactions
Curated in InnateDB. Organism: Homo sapiens.

- APP interacts with IKBIP (physical association). protein array, PMID 21832049
- IKBKB interacts with IKBIP (physical association). two hybrid, PMID 17952117